thrombomodulin
KEGG ortholog K03907
Symbol: THBD, CD141

[Pathways]
Complement and coagulation cascades (map04610)
AGE-RAGE signaling pathway in diabetic complications (map04933)
Fluid shear stress and atherosclerosis (map05418)

[Diseases]
Inherited thrombophilia (H00223)
Atypical hemolytic uremic syndrome (H01434)

[Functional classification]
KEGG Orthology (KO) > Brite Hierarchies > Protein families: signaling and cellular processes > CD molecules
KEGG Orthology (KO) > Brite Hierarchies > Protein families: signaling and cellular processes > Proteoglycans
KEGG Orthology (KO) > Brite Hierarchies > Protein families: signaling and cellular processes > Lectins
CD molecules > Proteins
Proteoglycans > Cell surface proteoglycans > Others
Lectins > C-Type lectins > Others

[Genes in model organisms]
Homo sapiens (human): THBD
Mus musculus (house mouse): Thbd
Rattus norvegicus (rat): Thbd
Danio rerio (zebrafish): thbd

[References]
Suzuki K et al. Structure and expression of human thrombomodulin, a thrombin receptor on endothelium acting as a cofactor for protein C activation. EMBO J 6:1891-7 (1987) PMID:2820710
Mosnier LO. Platelet factor 4 inhibits thrombomodulin-dependent activation of thrombin-activatable fibrinolysis inhibitor (TAFI) by thrombin. J Biol Chem 286:502-10 (2011) doi:10.1074/jbc.M110.147959
